Pathway figure: Analysis of one aspect of system response, the SLQB of cell-to-cell variation in system output
Paper: The Alpha Project, a model system for systems biology research. Richard C. Yu, et al. IET Syst Biol. ;2(5):222-233. PMC2806158, Figure 6
Possible Homo sapiens genes, matched automatically to the figure's text: PRB3, DDIT4, STK24

Caption: Analysis of one aspect of system response, the SLQB of cell-to-cell variation in system output. Shown is how we dissected cell-to-cell variation in reporter gene expression. Division of system into a pathway subsystem, P, that goes from receptor binding to transcription factor activation, and an expression subsystem, E, that goes from transcription factor activation to accumulation of reporter protein. By analyzing system output in combination with fluorescent reporter gene expression from constitutive promoters, we were able to find that the majority of cell-to-cell variation in total system output was due to cell-to-cell variation in a component of the expression subsystem, not in gene expression noise or in signal transmission variation [].
